Comparative expression profiling of testis-enriched genes regulated during the development of spermatogonial cells
Comparative expression profiling of testis-enriched genes regulated during the development of spermatogonial cells. Jinsoo Ahn, et al. PLoS One. 2017;12(4):e0175787. PMC5393594, Fig 4

The pathway analysis was conducted using Pathway Studio (v 11.2.5.9) following a database search based on PubMed/Medline hyperlink. Pathway inhibition is indicated with flat-headed lines, and activation with arrow-headed lines.

Candidate Homo sapiens genes, from OCR of the figure and alias matching: ZPBP, EFHC1, PHF7, STAG3, GAPDHS, SPATA6, TCP11, ODF1, LDHC, ACTL7A, SPINK2, YBX2
